Re-evaluation of liver stem/progenitor cells
Re-evaluation of liver stem/progenitor cells. Naoki Tanimizu, et al. Organogenesis. 2014 Apr 1;10(2):208-215. PMC4154955

Figure 2. LPC expansion upon chronic liver injuries. When mice are fed with DDC-containing diet, ductular reaction associated with activation of LPCs is induced. In this model, residential LPCs or a portion of the cholangiocytes interact with expanding Jagged-1+ portal fibroblasts and thereby activate the Notch signaling pathway are activated in these cells. The Notch signal may induce proliferation of LPCs or their progeny and direct them to differentiate along the cholangiocyte lineage. At the same time, Jagged-1+ fibroblasts interact with hepatocytes near the portal vein and activate the Notch signal in these hepatocytes. They become “biphenotypic cells,” which express some cholangiocyte-specific markers such as Sox9 and OPN. A portion of the “biphenotypic cells” further convert into cholangiocytes, which are incorporated into expanding ductular structures. Upon further stimulation (e.g., inducing Akt activation), cholangiocytes derived from hepatocytes may turn into intrahepatic cholangiocarcinoma (ICC). However, most of the biphenotypic cells remain around the boundary between ductular structures and the parenchymal region.

Possible Homo sapiens genes, matched automatically to the figure's text: NOTCH2, NOTCH1, AKT2, NOTCH4, AKT3, NOTCH3, AKT1
